Candidate Homo sapiens genes, from OCR of the figure and alias matching: TIRAP, MYD88, TOLLIP, TRAF6, TBK1
Candidate Mus musculus genes, from OCR of the figure and alias matching: Tirap, Myd88, Tollip, Traf6, Tbk1

Caption: Endogenous and exogenous regulators of TLR activation. Endogenous negative regulators of TLRs are revealed. The short form of MyD88 (sMyD88) substitutes MyD88 but cannot send signals downstream. Tollip interacts with IRAK to decrease phosphorylation. A20 deubiquitylates TRAF6. SOCS1 regulates phosphoryltation of IκBα, p38, and JNK. Exogenous TLR regulators have been identified. Small molecules such as surforaphane, cinnamaldehyde, and curcumin block oligomerization of the receptor, whereas resveratrol, EGCG, and certain flavonoids such as lutelolin, quercetin, chrysin, and eriodictyol have the ability to decrease kinase activity of TBK1. In addition, ligand binding to the receptor complex can be another target for regulation of the TLR signaling pathway.
Paper: Intrinsic and Extrinsic Regulation of Innate Immune Receptors. Eunshil Jeong, et al. Yonsei Med J. 2011 May 1;52(3):379-392. PMC3101043, F2
Pathway figure: Endogenous and exogenous regulators of TLR activation
